Organism: Homo sapiens

Regulation collected from pathway and interaction resources:
1. Signalling regulators without a cited paper, each activates [this gene product]: ATF6B, GNA13 [KEGG]

Intercellular roles and location: intracellular, plasma membrane, transmembrane, transmembrane predicted

Target: CHIC1
Identifier: Q5VXU3
Protein name: Cysteine-rich hydrophobic domain-containing protein 1